# Calsyntenin;StructuralAndAdhesion
Organism: Homo sapiens
Source: Almen2009, classes

Members (2):
- CLSTN1, CLSTN2